the visual cycle II (molluscs)

Organisms with evidence: Todarodes pacificus
Source: MetaCyc
The source copy stores no step order; order and directions below are inferred from shared metabolites.

Identifier: PWY-7041
Synonyms: the visual cycle II (cephalopods)
Pathway class: Visual Cycles
Expected taxonomic range: Mollusca

Reactions in order:
1. a rhodopsin + hν => a metarhodopsin II (RXN-12552; spontaneous)
   follows step 6, 2
2. an 11-cis-retinal-[retinal-binding protein] + a metarhodopsin II => a rhodopsin + an all-trans-retinal-[retinal-binding protein] (RXN-13352)
   enzyme: 11-cis-retinal-[retinal-binding protein]:metarhodopsin retinal transferase [Todarodes pacificus], encoded by S68871 (P49193)
   follows step 5, 3
3. a metaretinochrome + an all-trans-retinal-[retinal-binding protein] => an 11-cis-retinal-[retinal-binding protein] + a retinochrome (RXN-13353)
   enzyme: metaretonochrome:all-trans-retinal-[retinal-binding protein] retinal transferase [Todarodes pacificus], encoded by S68871 (P49193)
   follows step 6, 4
4. a retinochrome + hν => a metaretinochrome (RXN-13349; spontaneous)
   follows step 5
5. a metaretinochrome + an all-trans-retinal-[retinal-binding protein] => an 11-cis-retinal-[retinal-binding protein] + a retinochrome (RXN-13350)
   enzyme: metaretonochrome:all-trans-retinal-[retinal-binding protein] retinal transferase [Todarodes pacificus], encoded by S68871 (P49193)
   follows step 6, 2
6. an 11-cis-retinal-[retinal-binding protein] + a metarhodopsin II => a rhodopsin + an all-trans-retinal-[retinal-binding protein] (RXN-13351)
   enzyme: 11-cis-retinal-[retinal-binding protein]:metarhodopsin retinal transferase [Todarodes pacificus], encoded by S68871 (P49193)
   follows step 1, 3

Genes (1): S68871
